Organism: Homo sapiens
Source: HGNC, mainclass

Members (17):
EOMES, MGA, TBR1, TBX1, TBX10, TBX15, TBX18, TBX19, TBX2, TBX20, TBX21, TBX22, TBX3, TBX4, TBX5, TBX6, TBXT

Category: T-box transcription factors